MNXR162104: Phospholipase D (20:5(5Z,8Z,11Z,14Z,17Z)/20:4(5Z,8Z,11Z,14Z)) (phosphatidylcholine)

Reaction: 1-5,8,11,14,17-eicosapentaenoyl-2-5,8,11,14-eicosatetraenoyl-sn-glycerol-3-phosphate + choline = Phosphatidylcholine(20:5(5Z,8Z,11Z,14Z,17Z)/20:4(5Z,8Z,11Z,14Z)) + H2O
Not balanced or not checked.
Compounds:
- 1-5,8,11,14,17-eicosapentaenoyl-2-5,8,11,14-eicosatetraenoyl-sn-glycerol-3-phosphate (MNXM1093580; biggM:pa205n3204n6)
- choline (MNXM90; chebi:15354), C5H14NO, charge 1, SMILES C[N+](C)(C)CCO
- Phosphatidylcholine(20:5(5Z,8Z,11Z,14Z,17Z)/20:4(5Z,8Z,11Z,14Z)) (MNXM1093805; biggM:pc205n3204n6)
- H2O (WATER; mnx:WATER), H2O, charge 0, SMILES [H]O[H]

The same reaction in each source database:
- BiGG PLDPC_EPA_ARA_c (Phospholipase D (20:5(5Z,8Z,11Z,14Z,17Z)/20:4(5Z,8Z,11Z,14Z)) (phosphatidylcholine)): Choline C5H14NO + H+ + 1-5,8,11,14,17-eicosapentaenoyl-2-5,8,11,14-eicosatetraenoyl-sn-glycerol-3-phosphate = H2O H2O + Phosphatidylcholine(20:5(5Z,8Z,11Z,14Z,17Z)/20:4(5Z,8Z,11Z,14Z))
